Regulon: MtlR regulon
Species: Paenibacillus sp. JDR-2
Database: RegPrecise 3
Biological process: Mannitol utilization
Effector: MtlA, mannitol-specific enzyme IICB PTS component; HPr, phosphocarrier protein
Regulator family: BglG
Regulator locus tag: Pjdr2_6225
Regulog: MtlR - Bacillales
Regulator type: Transcription factor
Regulation mode: activator
Size: 6 genes in 1 operons
Method: comparative genomics reconstruction; positions are relative to the first gene's start codon

Regulated operons:
- mtlA-mtlR-mtlF-mtlD-ptsI-hpr. Site: TTGTCAAC-(6)-ATTGACAA at -137 (score 8.2). Genes: mtlA (Pjdr2_6226): PTS system, mannitol-specific IIC component (EC 2.7.1.69) / PTS system, mannitol-specific IIB component (EC 2.7.1.69); mtlR (Pjdr2_6225): Transcriptional activator of mannitol metabolism, BglG family; mtlF (Pjdr2_6224): PTS system, mannitol-specific IIA component (EC 2.7.1.69); mtlD (Pjdr2_6223): Mannitol-1-phosphate 5-dehydrogenase (EC 1.1.1.17); ptsI (Pjdr2_6222): Phosphoenolpyruvate-protein phosphotransferase (EC 2.7.3.9); hpr (Pjdr2_6221): Phosphotransferase system, phosphocarrier protein HPr.
